enabled by BUB1BUB3 Scer
GO-CAM causal activity model. Organism: Saccharomyces cerevisiae S288C.

Activities:
1. activity of CPX-154 [direct assay: PMID 27170178]
   occurs in: kinetochore [PMID 27170178]

Gene products: CPX-154